Wnt Signaling: From Mesenchymal Cell Fate to Lipogenesis and Other Mature Adipocyte Functions
Wnt Signaling: From Mesenchymal Cell Fate to Lipogenesis and Other Mature Adipocyte Functions. Devika P. Bagchi, et al. Diabetes. 2021 Jul;70(7):1419-1430. PMC8336005, F4

Canonical Wnt signaling regulates MSC fate determination and differentiation. A: Activation of canonical Wnt/β-catenin signaling in MSCs suppresses adipogenesis and promotes osteoblastogenesis. Wnt signaling suppresses adipocyte differentiation by inhibiting expression of PPARγ and C/EBPα, the central regulators of adipogenesis. B: The complexities of Wnt signaling are evident during adipogenesis: although canonical Wnt signaling inhibits adipocyte differentiation, many Wnts, frizzled receptors, and central regulatory components of the pathway are constitutively expressed or induced in mature mouse adipocytes derived from MSCs. Thus, the canonical Wnt signaling machinery is also highly operative in terminally differentiated adipocytes.

Possible Homo sapiens genes, matched automatically to the figure's text: SOX5, SOX6, SOX9, MYF5, SFRP2, CTNNB1, RUNX2, FZD1, FZD2, WLS, FZD3, LRP6, SFRP1, FZD8, LRP5, FZD6, PYGO2, FZD4, SFRP5, SFRP4, PORCN, NKD2, NKD1, PYGO1
